Reaction catalysed:
- an archaeal dolichyl alpha-D-glucosyl phosphate + UDP-alpha-D-glucuronate = an archaeal dolichyl beta-D-glucuronosyl-(1->4)-alpha-D-glucosyl phosphate + UDP + H(+)
Rhea reactions: an archaeal dolichyl alpha-D-glucosyl phosphate + UDP-alpha-D-glucuronate = an archaeal dolichyl beta-D-glucuronosyl-(1->4)-alpha-D-glucosyl phosphate + UDP + H(+) (RHEA:56160)
Pathways recorded on its proteins:
- Cell surface structure biogenesis; S-layer biogenesis (1)

Swiss-Prot proteins (1 in 1 organisms):
- Haloferax volcanii (strain ATCC 29605 / DSM 3757 / JCM 8879 / NBRC 14742 / NCIMB 2012 / VKM B-1768 / DS2) (Halobacterium volcanii): aglG (D4GYH3)

This is EC 2.4.1.356, glucosyl-dolichyl phosphate glucuronosyltransferase.
Class: Transferases (EC 2.-.-.-) > Glycosyltransferases (EC 2.4.-.-) > Hexosyltransferases (EC 2.4.1.-)
Comments:
- The enzyme, characterized from the halophilic archaeon Haloferax volcanii, participates in the protein N-glycosylation pathway.
- Dolichol used by archaea is different from that used by eukaryotes.
- It is much shorter (C55-C60) and is alpha,omega-saturated.
- However, in vitro the enzyme was also able to act on a substrate with an unsaturated end.
